Reaction: 2 5'-deoxyadenosine (MNXM1103313) + 2 L-methionine (MNXM738804) + Protein N6-(lipoyl)lysine (MNXM741254) = 2 S-adenosyl-L-methionine (MNXM1363767) + Protein N6-(octanoyl)lysine (MNXM4090) + 2 Sulfur donor (MNXM4111)
Not balanced or not checked.
Compounds:
- 5'-deoxyadenosine (MNXM1103313; chebi:17319), C10H13N5O3, charge 0, SMILES C[C@H]1O[C@@H](N2C=NC3=C2N=CN=C3N)[C@H](O)[C@@H]1O
- L-methionine (MNXM738804; chebi:57844), C5H11NO2S, charge 0, SMILES CSCC[C@H]([NH3+])C(=O)[O-]
- Protein N6-(lipoyl)lysine (MNXM741254; seedM:cpd14954), C8H14NOS2*, charge 0, SMILES [*]NC(=O)CCCCC1CCSS1
- S-adenosyl-L-methionine (MNXM1363767; chebi:59789), C15H23N6O5S, charge 1, SMILES C[S+](CC[C@H]([NH3+])C(=O)[O-])C[C@H]1O[C@@H](N2C=NC3=C2N=CN=C3N)[C@H](O)[C@@H]1O
- Protein N6-(octanoyl)lysine (MNXM4090; chebi:80398), C8H16NO*, charge 0, SMILES [*]NC(=O)CCCCCCC
- Sulfur donor (MNXM4111; chebi:80867)

The same reaction in each source database:
- ModelSEED: 2 S-Adenosyl-L-methionine + Protein N6-(octanoyl)lysine + 2 S-donor = 2 L-Methionine + 2 5'-Deoxyadenosine + Protein N6-(lipoyl)lysine

Names: protein N6-(octanoyl)lysine:sulfur sulfurtransferase

Source identifiers: ModelSEED rxn39856
MetaNetX MNXR183218
